Curated chemical-gene interactions, Comparative Toxicogenomics Database
Organism: Oryctolagus cuniculus

Interactions in context:
- the compound inhibits the reaction [tert-Butylhydroperoxide results in increased phosphorylation of EGFR protein] (PMID 17116659)
- the compound inhibits the reaction [tert-Butylhydroperoxide results in increased phosphorylation of MAPK14 protein] (PMID 17116659)
- the compound inhibits the reaction [tert-Butylhydroperoxide results in increased expression of PPARGC1A protein] (PMID 17116659)

Compound: SB 203580 (MeSH C093642)
